An enzyme

[Reaction]
- geranylgeranyl diphosphate = (+)-kolavenyl diphosphate

[Reactions in KEGG]
- Geranylgeranyl diphosphate <=> (+)-Kolavenyl diphosphate (R11870)

[Substrates]
- geranylgeranyl diphosphate

[Products]
- (+)-kolavenyl diphosphate

The enzyme described above: (+)-kolavenyl diphosphate synthase
EC 5.5.1.29
Class: Isomerases > Intramolecular lyases > Intramolecular lyases (only sub-subclass identified to date)
Systematic name: (+)-kolavenyl-diphosphate lyase (ring-opening)

[Comment]
- Isolated from the bacterium Herpetosiphon aurantiacus.

[Orthologs]
- (+)-kolavenyl diphosphate synthase (K22931)

[History]
- EC 5.5.1.29 created 2017

[References]
- Nakano C et al. Identification of a new diterpene biosynthetic gene cluster that produces O-methylkolavelool in Herpetosiphon aurantiacus. Chembiochem 16:772-81 (2015) PMID:25694050
